An enzyme

## Reaction
(R)-2-benzylsuccinyl-CoA + electron-transfer flavoprotein = (E)-2-benzylidenesuccinyl-CoA + reduced electron-transfer flavoprotein

## Reactions in KEGG
Benzylsuccinyl-CoA + 2 Electron-transferring flavoprotein <=> E-Phenylitaconyl-CoA + 2 Reduced electron-transferring flavoprotein (R05584)

## Substrates
(R)-2-benzylsuccinyl-CoA; electron-transfer flavoprotein

## Products
(E)-2-benzylidenesuccinyl-CoA; reduced electron-transfer flavoprotein

## Pathways
Toluene degradation (map00623)
Metabolic pathways (map01100)
Microbial metabolism in diverse environments (map01120)

The enzyme described above: (R)-benzylsuccinyl-CoA dehydrogenase
EC 1.3.8.3
Class: Oxidoreductases > Acting on the CH-CH group of donors > With a flavin as acceptor
Systematic name: (R)-benzylsuccinyl-CoA:electron transfer flavoprotein oxidoreductase
Also called: BbsG; (R)-benzylsuccinyl-CoA:(acceptor) oxidoreductase

## Comment
Contains a tightly-bound FAD cofactor. Unlike other acyl-CoA dehydrogenases, this enzyme exhibits high substrate- and enantiomer specificity; it is highly specific for (R)-benzylsuccinyl-CoA and is inhibited by (S)-benzylsuccinyl-CoA. Forms the third step in the anaerobic toluene metabolic pathway in Thauera aromatica. Ferricenium ion is an effective artificial electron acceptor.

## Orthologs
(R)-benzylsuccinyl-CoA dehydrogenase (bbsG, K07545)

## History
EC 1.3.8.3 created 2003 as EC 1.3.99.21, transferred 2012 to EC 1.3.8.3

## References
Leutwein C and Heider J. Anaerobic toluene-catabolic pathway in denitrifying Thauera aromatica: activation and beta-oxidation of the first intermediate, (R)-(+)-benzylsuccinate. Microbiology 145 ( Pt 11):3265-71 (1999) PMID:10589736
Leutwein C and Heider J. (R)-Benzylsuccinyl-CoA dehydrogenase of Thauera aromatica, an enzyme of the anaerobic toluene catabolic pathway. Arch Microbiol 178:517-24 (2002) PMID:12420174
